# F8VQM2
Organism: Mus musculus

Receptors in cell-cell communication lists:
1. Ccr1 (C-C chemokine receptor type 1): listed by OmniPath ligrecextra; stimulation; PMID 22633458, 15039444
2. Ccr2 (C-C chemokine receptor type 2): listed by OmniPath ligrecextra; inhibition; PMID 15207250, 22633458, 12689946
3. Ccr3 (Probable C-C chemokine receptor type 3): listed by OmniPath ligrecextra; stimulation; PMID 15207250, 10488147, 22633458, 16102831, 16339911, 10699158
4. Cx3cr1 (CX3C chemokine receptor 1): listed by OmniPath ligrecextra; stimulation; PMID 22633458, 20974991, 29637711